Eicosapentaenoyl Ethanolamide
Organism: Homo sapiens

Receptors in cell-cell communication lists:
1. CNR1 (Cannabinoid receptor 1): listed by MetaLinksDB; metabolite binding; score 343